Organism: Neisseria lactamica

Sub-pathway: L-leucine from 3-methyl-2-oxobutanoate
Step 2 of 4: 3-isopropylmalate dehydratase small subunit, gene leuD, UniProt P50181, EC 4.2.1.33
  (2R,3S)-3-isopropylmalate = (2S)-2-isopropylmalate [RHEA:32287]
  Function: Catalyzes the isomerization between 2-isopropylmalate and 3-isopropylmalate, via the formation of 2-isopropylmaleate.
Step 3 of 4: 3-isopropylmalate dehydrogenase, gene leuB, UniProt P50180, EC 1.1.1.85
  (2R,3S)-3-isopropylmalate + NAD(+) = 4-methyl-2-oxopentanoate + CO2 + NADH [RHEA:32271]
  Cofactors: Mg(2+), Mn(2+)
  Location: Cytoplasm

Pathway: L-leucine biosynthesis (amino-acid biosynthesis) in Neisseria lactamica.
